Pathway figure: Regulation of TTP expression by CK2
Paper: Casein Kinase 2 Regulates the mRNA-destabilizing Activity of Tristetraprolin. Won Hyeok Lee, et al. J Biol Chem. 2011 Jun 17;286(24):21577-21587. PMC3122216, F8
Text mining of the figure suggests these Homo sapiens genes: DUSP1, TGFB1, TGFB3, MAPK11, CSNK2A2, MAPK14, CSNK2A1, MAPK13, CSNK2B, TGFB2, MAPK12

Caption: Model of regulation of TTP expression by CK2. The p38 MAPK/MK2 signaling pathway can induce phosphorylation (P) of TTP, which leads to proteasomal degradation of TTP protein. However, when CK2 is activated by TGF-β stimulation, it can activate MKP-1, which in turn inhibits the p38 MAPK/MK2 pathway by dephosphorylation of p38 MAPK, thereby protecting the TTP protein from proteasomal degradation.
